MNXR178092: ATP phosphohydrolase (fatty-acyl-CoA-transporting)

Reaction: decanoyl-CoA [side 1] + H(+) [side 2] + ADP [side 2] + phosphate [side 2] = decanoyl-CoA [side 2] + ATP [side 2] + H2O [side 2]
Mass and charge balanced. Transport between compartments.
EC numbers: 3.6.3.47 (Transferred entry: 7.6.2.4)

The same reaction in each source database:
- ModelSEED rxn27594 (ATP phosphohydrolase (fatty-acyl-CoA-transporting); 3.6.3.47-RXN.ce.soyexp.CPD-10267_CPD-10267; Fatty-acyl-CoA-transporting ATPase; fatty-acyl-CoA-transporting ATPase): H2O [inside] + ATP [inside] + Decanoyl-CoA [inside] = ADP [inside] + Phosphate [inside] + H+ [outside] + Decanoyl-CoA [outside]
- ModelSEED rxn27608 (Fatty-acyl-CoA-transporting ATPase; 3.6.3.47-RXN.cx.brachyexp.CPD-10267_CPD-10267; ATP phosphohydrolase (fatty-acyl-CoA-transporting); fatty-acyl-CoA-transporting ATPase): H2O [inside] + ATP [inside] + Decanoyl-CoA [inside] = ADP [inside] + Phosphate [inside] + H+ [outside] + Decanoyl-CoA [outside]
